Participants:
- adenosine(1785)/adenosine(1786) in 18S rRNA: GENERIC:11866; reactive part AMP residue (CHEBI:74411, position 1785); reactive part AMP residue (CHEBI:74411, position 1786)
- 4 x S-adenosyl-L-methionine [S-adenosyl-L-methionine zwitterion]: CHEBI:59789; formula C15H23N6O5S, charge 1; SMILES C[S+](CC[C@H]([NH3+])C(=O)[O-])C[C@H]1O[C@@H](n2cnc3c(N)ncnc32)[C@H](O)[C@@H]1O
- N(6)-dimethyladenosine(1785)/N(6)-dimethyladenosine(1786) in 18S rRNA: GENERIC:11867; reactive part N(6)-dimethyladenosine 5'-phosphate residue (CHEBI:74493, position 1785); reactive part N(6)-dimethyladenosine 5'-phosphate residue (CHEBI:74493, position 1786)
- 4 x S-adenosyl-L-homocysteine [S-adenosyl-L-homocysteine zwitterion]: CHEBI:57856; formula C14H20N6O5S, charge 0; SMILES Nc1ncnc2c1ncn2[C@@H]1O[C@H](CSCC[C@H]([NH3+])C(=O)[O-])[C@@H](O)[C@H]1O
- 4 x H(+) [hydron]: CHEBI:15378; formula H, charge 1; SMILES [H+]
Reaction SMILES (left to right): *O[C@H]1[C@@H](O)[C@H](N2C=NC3=C2N=CN=C3N)O[C@@H]1COP(*)(=O)[O-].*O[C@H]1[C@@H](O)[C@H](N2C=NC3=C2N=CN=C3N)O[C@@H]1COP(*)(=O)[O-].C[S+](CC[C@H]([NH3+])C(=O)[O-])C[C@H]1O[C@@H](N2C=NC3=C2N=CN=C3N)[C@H](O)[C@@H]1O.C[S+](CC[C@H]([NH3+])C(=O)[O-])C[C@H]1O[C@@H](N2C=NC3=C2N=CN=C3N)[C@H](O)[C@@H]1O.C[S+](CC[C@H]([NH3+])C(=O)[O-])C[C@H]1O[C@@H](N2C=NC3=C2N=CN=C3N)[C@H](O)[C@@H]1O.C[S+](CC[C@H]([NH3+])C(=O)[O-])C[C@H]1O[C@@H](N2C=NC3=C2N=CN=C3N)[C@H](O)[C@@H]1O>>*O[C@H]1[C@@H](O)[C@H](N2C=NC3=C2N=CN=C3N(C)C)O[C@@H]1COP(*)(=O)[O-].*O[C@H]1[C@@H](O)[C@H](N2C=NC3=C2N=CN=C3N(C)C)O[C@@H]1COP(*)(=O)[O-].NC1=NC=NC2=C1N=CN2[C@@H]1O[C@H](CSCC[C@H]([NH3+])C(=O)[O-])[C@@H](O)[C@H]1O.NC1=NC=NC2=C1N=CN2[C@@H]1O[C@H](CSCC[C@H]([NH3+])C(=O)[O-])[C@@H](O)[C@H]1O.NC1=NC=NC2=C1N=CN2[C@@H]1O[C@H](CSCC[C@H]([NH3+])C(=O)[O-])[C@@H](O)[C@H]1O.NC1=NC=NC2=C1N=CN2[C@@H]1O[C@H](CSCC[C@H]([NH3+])C(=O)[O-])[C@@H](O)[C@H]1O.[H+].[H+].[H+].[H+]
Status: approved, chemically balanced.

Enzymes curated in Swiss-Prot (1 proteins, 1 organisms):
- Arabidopsis thaliana (Mouse-ear cress): DIM1A, Ribosomal RNA small subunit methyltransferase (O22268; experimental; PMID:22829145)

Literature: PMID:22829145

These participants make up RHEA:47640: adenosine(1785)/adenosine(1786) in 18S rRNA + 4 S-adenosyl-L-methionine = N(6)-dimethyladenosine(1785)/N(6)-dimethyladenosine(1786) in 18S rRNA + 4 S-adenosyl-L-homocysteine + 4 H(+)
Specific form of: adenosine(N)/adenosine(N+1) in rRNA + 4 S-adenosyl-L-methionine = N(6)-dimethyladenosine(N)/N(6)-dimethyladenosine(N+1) in rRNA + 4 S-adenosyl-L-homocysteine + 4 H(+) (RHEA:78527)
